Category: Adult Glycogen Storage Disease Type II
Organism: Homo sapiens
Source: DisGeNet, disease

Members (2):
- GAA, TNNT2